L-proline biosynthesis IV (MetaCyc pathway; reactions matched in BKMS-react)

1. L-proline + NADP+ = 1-pyrroline-2-carboxylate + NADPH + H+
   enzyme: 1-piperideine-2-carboxylate/1-pyrroline-2-carboxylate reductase [NAD(P)H] (EC 1.5.1.1) [Homo sapiens CRYM; Mus musculus Crym; Arabidopsis thaliana SARD4]; 1-piperideine-2-carboxylate/1-pyrroline-2-carboxylate reductase (NADPH) (EC 1.5.1.21); thiomorpholine-carboxylate dehydrogenase (EC 1.5.1.25) [Homo sapiens CRYM; Mus musculus Crym]; 1-pyrroline-2-carboxylate reductase [NAD(P)H] (EC 1.5.1.49)
   note: NAD+ (see R01246); natural substrates
   ids: KEGG R01249; MetaCyc PYRROLINE-2-CARBOXYLATE-REDUCTASE-RXN,RXN-16268; SABIO-RK 1469; BRENDA BR36888
2. L-proline + NAD+ = 1-pyrroline-2-carboxylate + NADH + H+
   enzyme: 1-piperideine-2-carboxylate/1-pyrroline-2-carboxylate reductase [NAD(P)H] (EC 1.5.1.1) [Homo sapiens CRYM; Mus musculus Crym; Arabidopsis thaliana SARD4]; 1-pyrroline-2-carboxylate reductase [NAD(P)H] (EC 1.5.1.49); DELTA1-piperideine-2-carboxylate/DELTA1-pyrroline-2-carboxylate reductase (NADH) (EC 1.5.1.B5)
   note: NADP+ (see R01249); natural substrates
   ids: KEGG R01246; MetaCyc PYRROLINE-2-CARBOXYLATE-REDUCTASE-RXN_WOP; SABIO-RK 1467; BRENDA BR36888_WOP
3. 5-Amino-2-oxopentanoic acid <=> 1-Pyrroline-2-carboxylate + H2O
   enzyme:  (EC SPONTANEOUS); spontaneous reaction (EC 0.0.0.0)
   note: non-enzymatic; natural substrates
   ids: KEGG R03249; MetaCyc RXN-6861; BRENDA BR52882
4. 2,5-diaminopentanoate + 2-oxoglutarate = 5-amino-2-oxopentanoate + L-glutamate
   enzyme: 2,5-diaminovalerate transaminase (EC 2.6.1.8)
   note: natural substrates
   ids: KEGG R03248; MetaCyc 25-DIAMINOVALERATE-AMINOTRANSFERASE-RXN; BRENDA BR47495,BS354658
Gene names in square brackets are Swiss-Prot proteins with that EC number.